Vibriobactin biosynthesis
Vibrio Iron Transport: Evolutionary Adaptation to Life in Multiple Environments. Shelley M. Payne, et al. Microbiol Mol Biol Rev. 2016 Mar;80(1):69-90. PMC4711184, F4

Vibriobactin biosynthesis. (A) Biosynthetic pathway. 2,3-Dihydroxybenzoate is synthesized from chorismate by the sequential activities of VibC, VibB, and VibA. VibB is a bifunctional enzyme that is also required for a later step in biosynthesis. VibB and VibF are modified by the attachment of phosphopantetheine arms to the aryl carrier protein domain of VibB and the peptidyl carrier domain of VibF (). VibD, which is required for late steps in vibriobactin synthesis (), is predicted to be the phosphopantetheine transferase based on homology and its ability to complement an E. coli entD mutation (). VibE activates DHBA forming the acyl adenylate and transfers it to the free thiol of the phosphopantetheine (). This DHB thioester is combined with norspermidine by the condensation domain protein VibH to produce N1-(2,3-dihydroxybenzoyl)norspermidine (). VibF activates and covalently loads the PCP domain with l-threonine and heterocyclizes 2,3-dihydroxybenzoyl-VibB with l-Thr. The aryl oxazoline is then transferred to N1-(2,3-dihydroxybenzoyl)norspermidine. VibF catalyzes a second oxazoline acylation, yielding vibriobactin. (B) Domain structure of the vibriobactin biosynthesis enzymes VibF, VibB, and VibH. The NRPS VibF is the scaffold for assembly, and the indicated domains act in an assembly-line fashion to construct the final product.

Text mining of the figure suggests these Homo sapiens genes: C2, C1QA, C1S, C1QB, ARMC1, C1QC, C1R
